Signed pathway graph from BioCarta. Organism: Homo sapiens.

- PKA activates or gives rise to (+) CREB1; CREM
- CREM activates or gives rise to (+) DREAM/DREAM/DREAM/DREAM; CREM
- Ca2+ activates or gives rise to (+) DREAM/DREAM/DREAM/DREAM; Ca2+
- DREAM/DREAM/DREAM/DREAM represses transcription of (-) Dynorphin
- MAPK3 activates or gives rise to (+) RPS6KA3
- RPS6KA3 activates or gives rise to (+) CREB1
- c-FOS/c-JUN/CREB/CREB is a complex of CREB1, JUN, FOS
- c-FOS/c-JUN/CREB/CREB activates transcription of (+) Dynorphin
- POLR2A activates transcription of (+) Dynorphin
- Dynorphin/Kappa opoid receptor is a complex of OPRK1, Dynorphin
- Dynorphin/Kappa opoid receptor promotes (+) sensory perception of pain (process)

Genes (8): CREB1, CREM, FOS, JUN, MAPK3, OPRK1, POLR2A, RPS6KA3

Pathway: repression of pain sensation by the transcriptional regulator dream